Pathway figure: Host signaling responses to microbiome interactions
Paper: Bridging two worlds: Host Microbiota crosstalk in health and dysregulation. Mahjabin Sanam, et al. Innate Immun. 2025;31(NA). PMC12576186, F3
Text mining of the figure suggests these Homo sapiens genes: IL10, NFKB1, MAPK1, MAPK3, MAPK11, MAPK12, MAPK13, MAPK14, MAPK8, MAPK9, MAPK10, TLR1, TLR2, TLR3, TLR4, TLR5, TLR6, TLR7, TLR8, TLR9, TLR10, NECTIN1, NR1I2, ATP6AP2, IRF6, HDAC9, HDAC1, HDAC2, HDAC3, HDAC8, HDAC4, HDAC5, HDAC7, HDAC6, HDAC10, SIRT1, SIRT2, SIRT3, SIRT4, SIRT5, SIRT6, SIRT7, HDAC11, AHR

Caption: Host signaling responses to microbiome interactions. (a) Interaction of commensal bacteria with pattern recognition receptors (PRRs), such as Toll-like receptors, activates NF-κB and MAPK pathways, producing pro-inflammatory cytokines, IL-10, and T-regulatory cells to maintain immune balance. (b) Bacterial metabolites such as short-chain fatty acids (SCFAs) enter the circulation system, cross the Blood-Brain Barrier (BBB) and the Central Nervous System (CNS), and modulate neurotransmitter production. Moreover, LPS binds with TLR to activate the NF-κB/MAPK pathway in immune cells, resulting in neurodegenerative diseases. (c) Microbial metabolites like butyrate are natural inhibitors of histone deacetylases (HDAC), which contribute to altered gene expression, resulting in the proliferation of epithelial cells or apoptosis of cancer cells. Additionally, butyrate can induce the proliferation of epithelial cells. (d) Incorporation of microbial metabolites on aryl hydrocarbon receptor (AHR) induces AHR signalling, resulting in Keratinocyte differentiation for barrier restoration
